Curated chemical-gene interactions, Comparative Toxicogenomics Database
Organism: Rattus norvegicus

The compound affects the expression of mRNA:
- Nos2 (PMID 15772520)

The compound results in decreased activity of protein:
- Nos2 (PMID 10554365)

The compound results in decreased expression of:
- Nos2 (PMID 15485488)

The compound results in decreased expression of mRNA:
- Nos2 (PMID 15363445)

Interactions in context:
- the compound inhibits the reaction [lipopolysaccharide, Escherichia coli O111 B4 results in decreased expression of AGTR1A mRNA] (PMID 12810755)
- the compound inhibits the reaction [lipopolysaccharide, Escherichia coli O111 B4 results in decreased expression of AGTR1B mRNA] (PMID 12810755)
- the compound inhibits the reaction [Acetaminophen results in decreased activity of CAT protein] (PMID 22885820)
- the compound inhibits the reaction [NGF protein results in increased activity of CHAT protein] (PMID 12065671)
- the compound inhibits the reaction [NGF protein results in increased expression of CHAT mRNA] (PMID 12065671)
- the compound inhibits the reaction [sodium arsenite results in increased expression of GPT protein] (PMID 34006163)
- the compound inhibits the reaction [[TNF protein co-treated with IFNG protein] results in increased abundance of Nitric Oxide] (PMID 11282106)
- the compound inhibits the reaction [Acetaminophen results in decreased expression of NOS2] (PMID 22885820)
- the compound inhibits the reaction [Acetaminophen results in decreased expression of NOS2 mRNA] (PMID 22885820)
- the compound inhibits the reaction [Amphetamine results in increased expression of NOS2 mRNA] (PMID 18524487)
- the compound inhibits the reaction [Hydrochloric Acid results in increased expression of NOS2 protein] (PMID 18573544)
- the compound inhibits the reaction [Isoflurane results in increased expression of NOS2 protein] (PMID 18708911)
- the compound inhibits the reaction [Sucralfate results in increased expression of NOS2 protein] (PMID 18573544)
- the compound inhibits the reaction [Hydrochloric Acid results in decreased expression of SFTPD protein] (PMID 18573544)
- the compound inhibits the reaction [Sucralfate results in decreased expression of SFTPD protein] (PMID 18573544)

Effects on cell and tissue processes:
- the compound inhibits the reaction [Acetaminophen results in increased apoptotic DNA fragmentation], in Hepatocytes (PMID 22885820)
- the compound results in decreased cell death, in Neurons, Cells, Cultured (PMID 15485488)
- the compound inhibits the reaction [sodium arsenite results in increased cell population proliferation], in Liver, Kupffer Cells (PMID 34006163)
- the compound inhibits the reaction [[sodium arsenite results in increased collagen fibril organization] which results in increased abundance of Hydroxyproline], in Kidney (PMID 34006163)
- the compound inhibits the reaction [[sodium arsenite results in increased collagen fibril organization] which results in increased abundance of Hydroxyproline], in Liver (PMID 34006163)
- the compound inhibits the reaction [[sodium arsenite affects creatinine metabolic process] which results in increased abundance of Creatinine], in Serum (PMID 34006163)
- the compound inhibits the reaction [Acetaminophen results in increased detection of oxidative stress], in Liver (PMID 22885820)
- the compound inhibits the reaction [[sodium arsenite results in increased detection of oxidative stress] which results in decreased abundance of Glutathione], in Kidney (PMID 34006163)
- the compound inhibits the reaction [[sodium arsenite results in increased detection of oxidative stress] which results in decreased abundance of Glutathione], in Liver (PMID 34006163)
- the compound inhibits the reaction [[sodium arsenite results in increased detection of oxidative stress] which results in increased abundance of Superoxides], in Kidney (PMID 34006163)
- the compound inhibits the reaction [[sodium arsenite results in increased detection of oxidative stress] which results in increased abundance of Superoxides], in Liver (PMID 34006163)
- the compound inhibits the reaction [[sodium arsenite results in increased detection of oxidative stress] which results in increased abundance of Thiobarbituric Acid Reactive Substances], in Kidney (PMID 34006163)
- the compound inhibits the reaction [[sodium arsenite results in increased detection of oxidative stress] which results in increased abundance of Thiobarbituric Acid Reactive Substances], in Liver (PMID 34006163)
- the compound inhibits the reaction [sodium arsenite results in increased necrotic cell death], in Liver (PMID 34006163)
- the compound inhibits the reaction [Mevinphos promotes the reaction [Peroxynitrous Acid results in increased peptidyl-tyrosine modification]], in Medulla Oblongata (PMID 15617736)
- the compound inhibits the reaction [Acetaminophen results in increased reactive oxygen species metabolic process], in Hepatocytes (PMID 22885820)
- the compound inhibits the reaction [Lipopolysaccharides results in decreased regulation of blood pressure], in Blood Vessels (PMID 9445295)
- the compound inhibits the reaction [Acetaminophen affects regulation of mitochondrial membrane potential], in Hepatocytes (PMID 22885820)
- the compound inhibits the reaction [Acetaminophen results in decreased superoxide dismutase activity], in Liver (PMID 22885820)
- the compound inhibits the reaction [[sodium arsenite affects urate metabolic process] which results in increased abundance of Uric Acid], in Serum (PMID 34006163)
- the compound inhibits the reaction [[sodium arsenite affects urea metabolic process] which results in increased abundance of Urea], in Serum (PMID 34006163)
- the compound results in increased vasoconstriction, in Blood Vessels (PMID 9445295)

Compound: S-methylisothiopseudouronium (MeSH C027744)
